Ortholog: DnaJ homolog subfamily C member 28
KEGG ortholog K19373
Symbol: DNAJC28

Functional classification
  KEGG Orthology (KO) > Brite Hierarchies > Protein families: genetic information processing > Chaperones and folding catalysts
  Chaperones and folding catalysts > Heat shock proteins > HSP40 / DNAJ

Genes in model organisms
  Homo sapiens (human): DNAJC28
  Mus musculus (house mouse): Dnajc28
  Drosophila melanogaster (fruit fly): CG43322
  Rattus norvegicus (rat): Dnajc28
  Danio rerio (zebrafish): dnajc28
  Oryza sativa japonica (Japanese rice): 4346324

References
  Gardiner K et al. Annotation of human chromosome 21 for relevance to Down syndrome: gene structure and expression analysis. Genomics 79:833-43 (2002) PMID:12036298
